NADH-ubiquinone oxidoreductase chain 5 (gene ND5, UniProt Q8HBP4, BMDBP00274)

Organism: Bos taurus
Type: enzyme
General function: Energy production and conversion
Specific function: Core subunit of the mitochondrial membrane respiratory chain NADH dehydrogenase (Complex I) that is believed to belong to the minimal assembly required for catalysis. Complex I functions in the transfer of electrons from NADH to the respiratory chain. The immediate electron acceptor for the enzyme is believed to be ubiquinone.

Associated metabolites
Ubiquinol; QH2; NADH; Ubiquinone; Ubiquinol-6